MNXR158937: 3R 3 Hydroxytetradecanoyl acyl carrier proteinNADP oxidoreductase

Reaction: 3R 3 Hydroxytetradecanoyl acyl carrier protein + NADP(+) = 3 Oxotetradecanoyl acyl carrier protein + NADPH
Not balanced or not checked.
Compounds:
- 3R 3 Hydroxytetradecanoyl acyl carrier protein (MNXM1091844; biggM:3htdacp)
- NADP(+) (MNXM5; chebi:58349), C21H25N7O17P3, charge -3, SMILES NC(=O)C1=CC=C[N+]([C@@H]2O[C@H](COP(=O)([O-])OP(=O)([O-])OC[C@H]3O[C@@H](N4C=NC5=C4N=CN=C5N)[C@H](OP(=O)([O-])[O-])[C@@H]3O)[C@@H](O)[C@H]2O)=C1
- 3 Oxotetradecanoyl acyl carrier protein (MNXM1091934; biggM:3oxtdacp)
- NADPH (MNXM738702; chebi:57783), C21H26N7O17P3, charge -4, SMILES NC(=O)C1=CN([C@@H]2O[C@H](COP(=O)([O-])OP(=O)([O-])OC[C@H]3O[C@@H](N4C=NC5=C4N=CN=C5N)[C@H](OP(=O)([O-])[O-])[C@@H]3O)[C@@H](O)[C@H]2O)C=CC1

The same reaction in each source database:
- BiGG HTDR6 (3R 3 Hydroxytetradecanoyl acyl carrier proteinNADP oxidoreductase): Nicotinamide adenine dinucleotide phosphate + 3R  3 Hydroxytetradecanoyl acyl carrier protein = H+ + Nicotinamide adenine dinucleotide phosphate - reduced + 3 Oxotetradecanoyl acyl carrier protein
